# IolR regulon

Organism: Bacillus licheniformis DSM 13
Source: RegPrecise 3
Regulator type: Transcription factor
Regulation mode: repressor
Size: 12 genes in 2 operons
Method: comparative genomics reconstruction; positions are relative to the first gene's start codon

Regulated operons:
Operon iolA-iolB-iolC-iolD-iolE-iolF-iolG-iolH-iolI-iolJ
  Site: TAACCAAGAAGTGACCAAAACA at -242 (score 6.4)
  iolA (BLi04251): Methylmalonate-semialdehyde dehydrogenase (EC 1.2.1.27)
  iolB (BLi04250): 5-deoxy-glucuronate isomerase (EC 5.3.1.-)
  iolC (BLi04249): 5-keto-2-deoxygluconokinase (EC 2.7.1.92)
  iolD (BLi04248): 3D-(3,5/4)-trihydroxycyclohexane-1,2-dione hydrolase
  iolE (BLi04247): Inosose dehydratase (EC 4.2.1.44)
  iolF (BLi04246): Minor myo-inositol transporter IolF
  iolG (BLi04245): Myo-inositol 2-dehydrogenase 1 (EC 1.1.1.18)
  iolH (BLi04244): putative sugar-phosphate epimerase/isomerase IolH
  iolI (BLi04243): Inosose isomerase (EC 5.3.99.-)
  iolJ (BLi04242): 5-keto-2-deoxy-D-gluconate-6 phosphate aldolase (EC 4.1.2.29)
Operon iolR-iolS
  Site: ATTATTGGTTAACTTTTGGGTT at -66 (score -1.7)
  iolR (BLi04252): Transcriptional regulator of myo-inositol utilization, DeoR family
  iolS (BLi04253): Oxidoreductase

Biological process: Inositol utilization
Effector: 2-deoxy-5-keto-D-gluconate 6-phosphate
Regulator family: DeoR
Regulator locus tag: BLi0452
Regulog: IolR - Bacillales
